3-(2-hydroxy-4-(1,1-dimethylheptyl)phenyl)-4-(3-hydroxypropyl)cyclohexanol (part 3 of 3)
Mus musculus, Comparative Toxicogenomics Database, MeSH C054649

- 3-(2-hydroxy-4-(1,1-dimethylheptyl)phenyl)-4-(3-hydroxypropyl)cyclohexanol affects fatty acid metabolic process, in Brain Stem (PMID 30542263)
- [3-(2-hydroxy-4-(1,1-dimethylheptyl)phenyl)-4-(3-hydroxypropyl)cyclohexanol affects fatty acid metabolic process] which results in decreased abundance of Arachidonic Acid, in Corpus Striatum (PMID 30542263)
- [3-(2-hydroxy-4-(1,1-dimethylheptyl)phenyl)-4-(3-hydroxypropyl)cyclohexanol affects fatty acid metabolic process] which results in decreased abundance of Arachidonic Acid, in Hippocampus (PMID 30542263)
- [3-(2-hydroxy-4-(1,1-dimethylheptyl)phenyl)-4-(3-hydroxypropyl)cyclohexanol affects fatty acid metabolic process] which results in decreased abundance of Arachidonic Acid, in Cerebellum (PMID 30542263)
- [3-(2-hydroxy-4-(1,1-dimethylheptyl)phenyl)-4-(3-hydroxypropyl)cyclohexanol affects fatty acid metabolic process] which results in decreased abundance of Arachidonic Acid, in Thalamus (PMID 30542263)
- [3-(2-hydroxy-4-(1,1-dimethylheptyl)phenyl)-4-(3-hydroxypropyl)cyclohexanol affects fatty acid metabolic process] which results in decreased abundance of Arachidonic Acid, in Cerebral Cortex (PMID 30542263)
- [3-(2-hydroxy-4-(1,1-dimethylheptyl)phenyl)-4-(3-hydroxypropyl)cyclohexanol affects fatty acid metabolic process] which results in decreased abundance of Arachidonic Acid, in Hypothalamus (PMID 30542263)
- [3-(2-hydroxy-4-(1,1-dimethylheptyl)phenyl)-4-(3-hydroxypropyl)cyclohexanol affects fatty acid metabolic process] which results in decreased abundance of Arachidonic Acid, in Mesencephalon (PMID 30542263)
- [3-(2-hydroxy-4-(1,1-dimethylheptyl)phenyl)-4-(3-hydroxypropyl)cyclohexanol affects fatty acid metabolic process] which results in decreased abundance of Arachidonic Acid, in Brain Stem (PMID 30542263)
- [3-(2-hydroxy-4-(1,1-dimethylheptyl)phenyl)-4-(3-hydroxypropyl)cyclohexanol affects fatty acid metabolic process] which results in decreased abundance of Linoleic Acid, in Corpus Striatum (PMID 30542263)
- [3-(2-hydroxy-4-(1,1-dimethylheptyl)phenyl)-4-(3-hydroxypropyl)cyclohexanol affects fatty acid metabolic process] which results in decreased abundance of Linoleic Acid, in Hippocampus (PMID 30542263)
- [3-(2-hydroxy-4-(1,1-dimethylheptyl)phenyl)-4-(3-hydroxypropyl)cyclohexanol affects fatty acid metabolic process] which results in decreased abundance of Linoleic Acid, in Cerebellum (PMID 30542263)
- [3-(2-hydroxy-4-(1,1-dimethylheptyl)phenyl)-4-(3-hydroxypropyl)cyclohexanol affects fatty acid metabolic process] which results in decreased abundance of Linoleic Acid, in Thalamus (PMID 30542263)
- [3-(2-hydroxy-4-(1,1-dimethylheptyl)phenyl)-4-(3-hydroxypropyl)cyclohexanol affects fatty acid metabolic process] which results in decreased abundance of Linoleic Acid, in Cerebral Cortex (PMID 30542263)
- [3-(2-hydroxy-4-(1,1-dimethylheptyl)phenyl)-4-(3-hydroxypropyl)cyclohexanol affects fatty acid metabolic process] which results in decreased abundance of Linoleic Acid, in Hypothalamus (PMID 30542263)
- [3-(2-hydroxy-4-(1,1-dimethylheptyl)phenyl)-4-(3-hydroxypropyl)cyclohexanol affects fatty acid metabolic process] which results in decreased abundance of Linoleic Acid, in Mesencephalon (PMID 30542263)
- [3-(2-hydroxy-4-(1,1-dimethylheptyl)phenyl)-4-(3-hydroxypropyl)cyclohexanol affects fatty acid metabolic process] which results in decreased abundance of Linoleic Acid, in Brain Stem (PMID 30542263)
- [3-(2-hydroxy-4-(1,1-dimethylheptyl)phenyl)-4-(3-hydroxypropyl)cyclohexanol affects fatty acid metabolic process] which results in decreased abundance of Oleic Acid, in Corpus Striatum (PMID 30542263)
- [3-(2-hydroxy-4-(1,1-dimethylheptyl)phenyl)-4-(3-hydroxypropyl)cyclohexanol affects fatty acid metabolic process] which results in decreased abundance of Oleic Acid, in Hippocampus (PMID 30542263)
- [3-(2-hydroxy-4-(1,1-dimethylheptyl)phenyl)-4-(3-hydroxypropyl)cyclohexanol affects fatty acid metabolic process] which results in decreased abundance of Oleic Acid, in Cerebellum (PMID 30542263)
- [3-(2-hydroxy-4-(1,1-dimethylheptyl)phenyl)-4-(3-hydroxypropyl)cyclohexanol affects fatty acid metabolic process] which results in decreased abundance of Oleic Acid, in Thalamus (PMID 30542263)
- [3-(2-hydroxy-4-(1,1-dimethylheptyl)phenyl)-4-(3-hydroxypropyl)cyclohexanol affects fatty acid metabolic process] which results in decreased abundance of Oleic Acid, in Hypothalamus (PMID 30542263)
- [3-(2-hydroxy-4-(1,1-dimethylheptyl)phenyl)-4-(3-hydroxypropyl)cyclohexanol affects fatty acid metabolic process] which results in decreased abundance of Oleic Acid, in Mesencephalon (PMID 30542263)
- [3-(2-hydroxy-4-(1,1-dimethylheptyl)phenyl)-4-(3-hydroxypropyl)cyclohexanol affects fatty acid metabolic process] which results in decreased abundance of Oleic Acid, in Brain Stem (PMID 30542263)
- [3-(2-hydroxy-4-(1,1-dimethylheptyl)phenyl)-4-(3-hydroxypropyl)cyclohexanol co-treated with 3-(2-hydroxy-4-(1,1-dimethylheptyl)phenyl)-4-(3-hydroxypropyl)cyclohexanol deficiency] results in decreased grooming behavior, in Body Regions (PMID 29624642)
- Cannabidiol inhibits the reaction [[3-(2-hydroxy-4-(1,1-dimethylheptyl)phenyl)-4-(3-hydroxypropyl)cyclohexanol co-treated with 3-(2-hydroxy-4-(1,1-dimethylheptyl)phenyl)-4-(3-hydroxypropyl)cyclohexanol deficiency] results in decreased grooming behavior], in Body Regions (PMID 29624642)
- 3-(2-hydroxy-4-(1,1-dimethylheptyl)phenyl)-4-(3-hydroxypropyl)cyclohexanol results in increased heat dissipation, in Body Regions (PMID 28442584, 30629988)
- CNR1 protein mutant form affects the reaction [3-(2-hydroxy-4-(1,1-dimethylheptyl)phenyl)-4-(3-hydroxypropyl)cyclohexanol results in increased heat dissipation], in Body Regions (PMID 30629988)
- Rimonabant inhibits the reaction [3-(2-hydroxy-4-(1,1-dimethylheptyl)phenyl)-4-(3-hydroxypropyl)cyclohexanol results in increased heat dissipation], in Body Regions (PMID 28442584)
- 3-(2-hydroxy-4-(1,1-dimethylheptyl)phenyl)-4-(3-hydroxypropyl)cyclohexanol affects intracellular cholesterol transport, in Neurons, Cell Line, Tumor (PMID 38942151)
- 3-(2-hydroxy-4-(1,1-dimethylheptyl)phenyl)-4-(3-hydroxypropyl)cyclohexanol results in decreased locomotion involved in locomotory behavior (PMID 30542263)
- 3-(2-hydroxy-4-(1,1-dimethylheptyl)phenyl)-4-(3-hydroxypropyl)cyclohexanol results in decreased manganese ion transmembrane transport, in HEK293 Cells (PMID 27681840)
- [3-(2-hydroxy-4-(1,1-dimethylheptyl)phenyl)-4-(3-hydroxypropyl)cyclohexanol results in decreased manganese ion transmembrane transport] which results in decreased uptake of Manganese, in HEK293 Cells (PMID 27681840)
- 3-(2-hydroxy-4-(1,1-dimethylheptyl)phenyl)-4-(3-hydroxypropyl)cyclohexanol results in decreased multicellular organismal movement, in Body Regions (PMID 26052038)
- 6-methyl-3-(2-nitro-1-(thiophen-2-yl)propyl)-2-phenyl-1H-indole promotes the reaction [3-(2-hydroxy-4-(1,1-dimethylheptyl)phenyl)-4-(3-hydroxypropyl)cyclohexanol results in decreased multicellular organismal movement], in Body Regions (PMID 26052038)
- 3-(2-hydroxy-4-(1,1-dimethylheptyl)phenyl)-4-(3-hydroxypropyl)cyclohexanol inhibits the reaction [[ridaifen-B co-treated with Lipopolysaccharides] results in increased negative regulation of cell population proliferation], in RAW 264.7 Cells (PMID 29906493)
- 3-(2-hydroxy-4-(1,1-dimethylheptyl)phenyl)-4-(3-hydroxypropyl)cyclohexanol results in increased negative regulation of iron ion import across plasma membrane, in HEK293 Cells (PMID 27681840)
- 3-(2-hydroxy-4-(1,1-dimethylheptyl)phenyl)-4-(3-hydroxypropyl)cyclohexanol results in increased negative regulation of locomotion (PMID 29624642)
- 3-(2-hydroxy-4-(1,1-dimethylheptyl)phenyl)-4-(3-hydroxypropyl)cyclohexanol results in increased negative regulation of locomotion involved in locomotory behavior (PMID 26052038)
- 6-methyl-3-(2-nitro-1-(thiophen-2-yl)propyl)-2-phenyl-1H-indole promotes the reaction [3-(2-hydroxy-4-(1,1-dimethylheptyl)phenyl)-4-(3-hydroxypropyl)cyclohexanol results in increased negative regulation of locomotion involved in locomotory behavior] (PMID 26052038)
- 3-(2-hydroxy-4-(1,1-dimethylheptyl)phenyl)-4-(3-hydroxypropyl)cyclohexanol affects phosphatidylcholine metabolic process, in Lung (PMID 32832534)
- [3-(2-hydroxy-4-(1,1-dimethylheptyl)phenyl)-4-(3-hydroxypropyl)cyclohexanol affects phosphatidylcholine metabolic process] which results in increased oxidation of Phosphatidylcholines, in Lung (PMID 32832534)
- 3-(2-hydroxy-4-(1,1-dimethylheptyl)phenyl)-4-(3-hydroxypropyl)cyclohexanol results in increased positive regulation of clathrin-dependent endocytosis, in Neural Stem Cells, Cell Line, Tumor (PMID 27513693)
- [3-(2-hydroxy-4-(1,1-dimethylheptyl)phenyl)-4-(3-hydroxypropyl)cyclohexanol results in increased positive regulation of clathrin-dependent endocytosis] which affects the localization of CNR1 protein, in Neural Stem Cells, Cell Line, Tumor (PMID 27513693)
- Chlorpromazine inhibits the reaction [3-(2-hydroxy-4-(1,1-dimethylheptyl)phenyl)-4-(3-hydroxypropyl)cyclohexanol results in increased positive regulation of clathrin-dependent endocytosis], in Neural Stem Cells, Cell Line, Tumor (PMID 27513693)
- Chlorpromazine inhibits the reaction [[3-(2-hydroxy-4-(1,1-dimethylheptyl)phenyl)-4-(3-hydroxypropyl)cyclohexanol results in increased positive regulation of clathrin-dependent endocytosis] which results in increased positive regulation of G protein-coupled receptor internalization], in Neural Stem Cells, Cell Line, Tumor (PMID 27513693)
- Chlorpromazine inhibits the reaction [[[3-(2-hydroxy-4-(1,1-dimethylheptyl)phenyl)-4-(3-hydroxypropyl)cyclohexanol results in increased positive regulation of clathrin-dependent endocytosis] which results in increased positive regulation of G protein-coupled receptor internalization] which affects the localization of CNR1 protein], in Neural Stem Cells, Cell Line, Tumor (PMID 27513693)
- CNRIP1 protein inhibits the reaction [3-(2-hydroxy-4-(1,1-dimethylheptyl)phenyl)-4-(3-hydroxypropyl)cyclohexanol results in increased positive regulation of clathrin-dependent endocytosis], in Neural Stem Cells, Cell Line, Tumor (PMID 27513693)
- CNRIP1 protein inhibits the reaction [[3-(2-hydroxy-4-(1,1-dimethylheptyl)phenyl)-4-(3-hydroxypropyl)cyclohexanol results in increased positive regulation of clathrin-dependent endocytosis] which affects the localization of CNR1 protein], in Neural Stem Cells, Cell Line, Tumor (PMID 27513693)
- 3-(2-hydroxy-4-(1,1-dimethylheptyl)phenyl)-4-(3-hydroxypropyl)cyclohexanol results in increased positive regulation of G protein-coupled receptor internalization, in Neural Stem Cells, Cell Line, Tumor (PMID 27513693)
- 3-(2-hydroxy-4-(1,1-dimethylheptyl)phenyl)-4-(3-hydroxypropyl)cyclohexanol results in increased positive regulation of G protein-coupled receptor internalization, in HEK293 Cells (PMID 27194477)
- [3-(2-hydroxy-4-(1,1-dimethylheptyl)phenyl)-4-(3-hydroxypropyl)cyclohexanol results in increased positive regulation of G protein-coupled receptor internalization] which affects the localization of CNR1 protein, in Neural Stem Cells, Cell Line, Tumor (PMID 27513693)
- [3-(2-hydroxy-4-(1,1-dimethylheptyl)phenyl)-4-(3-hydroxypropyl)cyclohexanol results in increased positive regulation of G protein-coupled receptor internalization] which results in increased uptake of CNR2 protein, in HEK293 Cells (PMID 27194477)
- CNRIP1 protein inhibits the reaction [3-(2-hydroxy-4-(1,1-dimethylheptyl)phenyl)-4-(3-hydroxypropyl)cyclohexanol results in increased positive regulation of G protein-coupled receptor internalization], in Neural Stem Cells, Cell Line, Tumor (PMID 27513693)
- CNRIP1 protein inhibits the reaction [[3-(2-hydroxy-4-(1,1-dimethylheptyl)phenyl)-4-(3-hydroxypropyl)cyclohexanol results in increased positive regulation of G protein-coupled receptor internalization] which affects the localization of CNR1 protein], in Neural Stem Cells, Cell Line, Tumor (PMID 27513693)
- 3-(2-hydroxy-4-(1,1-dimethylheptyl)phenyl)-4-(3-hydroxypropyl)cyclohexanol results in increased positive regulation of G protein-coupled receptor signaling pathway, in Brain, Subcellular Fractions (PMID 27149200)
- 3-(2-hydroxy-4-(1,1-dimethylheptyl)phenyl)-4-(3-hydroxypropyl)cyclohexanol results in increased positive regulation of GTP binding, in Cerebellum, Microsomes (PMID 27535976)
- 3-(2-hydroxy-4-(1,1-dimethylheptyl)phenyl)-4-(3-hydroxypropyl)cyclohexanol results in increased positive regulation of GTP binding, in Spinal Cord, Microsomes (PMID 27535976)
- 3-(2-hydroxy-4-(1,1-dimethylheptyl)phenyl)-4-(3-hydroxypropyl)cyclohexanol results in increased positive regulation of GTP binding, in Brain, Subcellular Fractions (PMID 26052038)
- 6-methyl-3-(2-nitro-1-(thiophen-2-yl)propyl)-2-phenyl-1H-indole promotes the reaction [3-(2-hydroxy-4-(1,1-dimethylheptyl)phenyl)-4-(3-hydroxypropyl)cyclohexanol results in increased positive regulation of GTP binding], in Brain, Subcellular Fractions (PMID 26052038)
- CNR1 gene mutant form inhibits the reaction [3-(2-hydroxy-4-(1,1-dimethylheptyl)phenyl)-4-(3-hydroxypropyl)cyclohexanol results in increased positive regulation of GTP binding], in Cerebellum, Microsomes (PMID 27535976)
- CNR1 gene mutant form inhibits the reaction [3-(2-hydroxy-4-(1,1-dimethylheptyl)phenyl)-4-(3-hydroxypropyl)cyclohexanol results in increased positive regulation of GTP binding], in Spinal Cord, Microsomes (PMID 27535976)
- [3-(2-hydroxy-4-(1,1-dimethylheptyl)phenyl)-4-(3-hydroxypropyl)cyclohexanol co-treated with 3-(2-hydroxy-4-(1,1-dimethylheptyl)phenyl)-4-(3-hydroxypropyl)cyclohexanol deficiency] results in increased positive regulation of locomotion (PMID 29624642)
- Cannabidiol inhibits the reaction [[3-(2-hydroxy-4-(1,1-dimethylheptyl)phenyl)-4-(3-hydroxypropyl)cyclohexanol co-treated with 3-(2-hydroxy-4-(1,1-dimethylheptyl)phenyl)-4-(3-hydroxypropyl)cyclohexanol deficiency] results in increased positive regulation of locomotion] (PMID 29624642)
- 3-(2-hydroxy-4-(1,1-dimethylheptyl)phenyl)-4-(3-hydroxypropyl)cyclohexanol affects positive regulation of neuron apoptotic process, in Prosencephalon, Neurons, Cells, Cultured (PMID 24211273)
- [3-(2-hydroxy-4-(1,1-dimethylheptyl)phenyl)-4-(3-hydroxypropyl)cyclohexanol results in increased activity of CASP3 protein] which affects positive regulation of neuron apoptotic process, in Prosencephalon, Neurons, Cells, Cultured (PMID 24211273)
- [AM 251 binds to and results in decreased activity of CNR1 protein] inhibits the reaction [3-(2-hydroxy-4-(1,1-dimethylheptyl)phenyl)-4-(3-hydroxypropyl)cyclohexanol affects positive regulation of neuron death], in Prosencephalon, Neurons, Cells, Cultured (PMID 24211273)
- 3-(2-hydroxy-4-(1,1-dimethylheptyl)phenyl)-4-(3-hydroxypropyl)cyclohexanol inhibits the reaction [ridaifen-B inhibits the reaction [Lipopolysaccharides results in increased positive regulation of nitric oxide biosynthetic process]], in RAW 264.7 Cells (PMID 29906493)
- 3-(2-hydroxy-4-(1,1-dimethylheptyl)phenyl)-4-(3-hydroxypropyl)cyclohexanol inhibits the reaction [[CSF1 protein co-treated with TNFSF11 protein] results in increased positive regulation of osteoclast differentiation], in Bone Marrow, Macrophages, Cells, Cultured (PMID 29906493)
- 3-(2-hydroxy-4-(1,1-dimethylheptyl)phenyl)-4-(3-hydroxypropyl)cyclohexanol inhibits the reaction [ridaifen-B inhibits the reaction [[CSF1 protein co-treated with TNFSF11 protein] results in increased positive regulation of osteoclast differentiation]], in Bone Marrow, Macrophages, Cells, Cultured (PMID 29906493)
- 3-(2-hydroxy-4-(1,1-dimethylheptyl)phenyl)-4-(3-hydroxypropyl)cyclohexanol affects prostaglandin metabolic process, in Corpus Striatum (PMID 30542263)
- 3-(2-hydroxy-4-(1,1-dimethylheptyl)phenyl)-4-(3-hydroxypropyl)cyclohexanol affects prostaglandin metabolic process, in Hippocampus (PMID 30542263)
- 3-(2-hydroxy-4-(1,1-dimethylheptyl)phenyl)-4-(3-hydroxypropyl)cyclohexanol affects prostaglandin metabolic process, in Cerebellum (PMID 30542263)
- 3-(2-hydroxy-4-(1,1-dimethylheptyl)phenyl)-4-(3-hydroxypropyl)cyclohexanol affects prostaglandin metabolic process, in Thalamus (PMID 30542263)
- 3-(2-hydroxy-4-(1,1-dimethylheptyl)phenyl)-4-(3-hydroxypropyl)cyclohexanol affects prostaglandin metabolic process, in Cerebral Cortex (PMID 30542263)
- 3-(2-hydroxy-4-(1,1-dimethylheptyl)phenyl)-4-(3-hydroxypropyl)cyclohexanol affects prostaglandin metabolic process, in Hypothalamus (PMID 30542263)
- 3-(2-hydroxy-4-(1,1-dimethylheptyl)phenyl)-4-(3-hydroxypropyl)cyclohexanol affects prostaglandin metabolic process, in Mesencephalon (PMID 30542263)
- 3-(2-hydroxy-4-(1,1-dimethylheptyl)phenyl)-4-(3-hydroxypropyl)cyclohexanol affects prostaglandin metabolic process, in Brain Stem (PMID 30542263)
- [3-(2-hydroxy-4-(1,1-dimethylheptyl)phenyl)-4-(3-hydroxypropyl)cyclohexanol affects prostaglandin metabolic process] which affects the abundance of 6-Ketoprostaglandin F1 alpha, in Cerebellum (PMID 30542263)
- [3-(2-hydroxy-4-(1,1-dimethylheptyl)phenyl)-4-(3-hydroxypropyl)cyclohexanol affects prostaglandin metabolic process] which affects the abundance of Dinoprost, in Cerebral Cortex (PMID 30542263)
- [3-(2-hydroxy-4-(1,1-dimethylheptyl)phenyl)-4-(3-hydroxypropyl)cyclohexanol affects prostaglandin metabolic process] which affects the abundance of Dinoprost, in Hypothalamus (PMID 30542263)
- [3-(2-hydroxy-4-(1,1-dimethylheptyl)phenyl)-4-(3-hydroxypropyl)cyclohexanol affects prostaglandin metabolic process] which affects the abundance of Dinoprost, in Mesencephalon (PMID 30542263)
- [3-(2-hydroxy-4-(1,1-dimethylheptyl)phenyl)-4-(3-hydroxypropyl)cyclohexanol affects prostaglandin metabolic process] which affects the abundance of Dinoprostone, in Thalamus (PMID 30542263)
- [3-(2-hydroxy-4-(1,1-dimethylheptyl)phenyl)-4-(3-hydroxypropyl)cyclohexanol affects prostaglandin metabolic process] which affects the abundance of Dinoprostone, in Hypothalamus (PMID 30542263)
- [3-(2-hydroxy-4-(1,1-dimethylheptyl)phenyl)-4-(3-hydroxypropyl)cyclohexanol affects prostaglandin metabolic process] which affects the abundance of Dinoprostone, in Mesencephalon (PMID 30542263)
- [3-(2-hydroxy-4-(1,1-dimethylheptyl)phenyl)-4-(3-hydroxypropyl)cyclohexanol affects prostaglandin metabolic process] which affects the abundance of Dinoprostone, in Brain Stem (PMID 30542263)
- [3-(2-hydroxy-4-(1,1-dimethylheptyl)phenyl)-4-(3-hydroxypropyl)cyclohexanol affects prostaglandin metabolic process] which results in decreased abundance of 6-Ketoprostaglandin F1 alpha, in Cerebral Cortex (PMID 30542263)
- [3-(2-hydroxy-4-(1,1-dimethylheptyl)phenyl)-4-(3-hydroxypropyl)cyclohexanol affects prostaglandin metabolic process] which results in decreased abundance of 6-Ketoprostaglandin F1 alpha, in Hypothalamus (PMID 30542263)
- [3-(2-hydroxy-4-(1,1-dimethylheptyl)phenyl)-4-(3-hydroxypropyl)cyclohexanol affects prostaglandin metabolic process] which results in decreased abundance of 6-Ketoprostaglandin F1 alpha, in Mesencephalon (PMID 30542263)
- [3-(2-hydroxy-4-(1,1-dimethylheptyl)phenyl)-4-(3-hydroxypropyl)cyclohexanol affects prostaglandin metabolic process] which results in decreased abundance of 6-Ketoprostaglandin F1 alpha, in Brain Stem (PMID 30542263)
- [3-(2-hydroxy-4-(1,1-dimethylheptyl)phenyl)-4-(3-hydroxypropyl)cyclohexanol affects prostaglandin metabolic process] which results in decreased abundance of Dinoprost, in Cerebellum (PMID 30542263)
- [3-(2-hydroxy-4-(1,1-dimethylheptyl)phenyl)-4-(3-hydroxypropyl)cyclohexanol affects prostaglandin metabolic process] which results in decreased abundance of Dinoprost, in Thalamus (PMID 30542263)
- [3-(2-hydroxy-4-(1,1-dimethylheptyl)phenyl)-4-(3-hydroxypropyl)cyclohexanol affects prostaglandin metabolic process] which results in decreased abundance of Dinoprost, in Brain Stem (PMID 30542263)
- [3-(2-hydroxy-4-(1,1-dimethylheptyl)phenyl)-4-(3-hydroxypropyl)cyclohexanol affects prostaglandin metabolic process] which results in decreased abundance of Dinoprostone, in Cerebellum (PMID 30542263)
- [3-(2-hydroxy-4-(1,1-dimethylheptyl)phenyl)-4-(3-hydroxypropyl)cyclohexanol affects prostaglandin metabolic process] which results in decreased abundance of Dinoprostone, in Cerebral Cortex (PMID 30542263)
- [3-(2-hydroxy-4-(1,1-dimethylheptyl)phenyl)-4-(3-hydroxypropyl)cyclohexanol affects prostaglandin metabolic process] which results in increased abundance of 6-Ketoprostaglandin F1 alpha, in Hippocampus (PMID 30542263)
- [3-(2-hydroxy-4-(1,1-dimethylheptyl)phenyl)-4-(3-hydroxypropyl)cyclohexanol affects prostaglandin metabolic process] which results in increased abundance of 6-Ketoprostaglandin F1 alpha, in Thalamus (PMID 30542263)
- [3-(2-hydroxy-4-(1,1-dimethylheptyl)phenyl)-4-(3-hydroxypropyl)cyclohexanol affects prostaglandin metabolic process] which results in increased abundance of Dinoprost, in Corpus Striatum (PMID 30542263)
- [3-(2-hydroxy-4-(1,1-dimethylheptyl)phenyl)-4-(3-hydroxypropyl)cyclohexanol affects prostaglandin metabolic process] which results in increased abundance of Dinoprost, in Hippocampus (PMID 30542263)
- [3-(2-hydroxy-4-(1,1-dimethylheptyl)phenyl)-4-(3-hydroxypropyl)cyclohexanol affects prostaglandin metabolic process] which results in increased abundance of Dinoprostone, in Corpus Striatum (PMID 30542263)
- [3-(2-hydroxy-4-(1,1-dimethylheptyl)phenyl)-4-(3-hydroxypropyl)cyclohexanol affects prostaglandin metabolic process] which results in increased abundance of Dinoprostone, in Hippocampus (PMID 30542263)
- 3-(2-hydroxy-4-(1,1-dimethylheptyl)phenyl)-4-(3-hydroxypropyl)cyclohexanol results in increased regulation of endocannabinoid signaling pathway, in Body Regions (PMID 26791602)
- [3-(2-hydroxy-4-(1,1-dimethylheptyl)phenyl)-4-(3-hydroxypropyl)cyclohexanol results in increased regulation of endocannabinoid signaling pathway] which results in increased susceptibility to MJN110, in Body Regions (PMID 26791602)
- 3-(2-hydroxy-4-(1,1-dimethylheptyl)phenyl)-4-(3-hydroxypropyl)cyclohexanol results in decreased response to heat, in Tail (PMID 30629988)
- CNR1 protein mutant form affects the reaction [3-(2-hydroxy-4-(1,1-dimethylheptyl)phenyl)-4-(3-hydroxypropyl)cyclohexanol results in decreased response to heat], in Tail (PMID 30629988)
- 3-(2-hydroxy-4-(1,1-dimethylheptyl)phenyl)-4-(3-hydroxypropyl)cyclohexanol affects the reaction [Ouabain promotes the reaction [Sodium results in increased sodium ion import across plasma membrane]], in Kidney Tubules, Cells (PMID 33087396)
- 3-(2-hydroxy-4-(1,1-dimethylheptyl)phenyl)-4-(3-hydroxypropyl)cyclohexanol inhibits the reaction [Bumetanide inhibits the reaction [Sodium results in increased sodium ion import across plasma membrane]], in Kidney Tubules, Cells (PMID 33087396)
- 3-(2-hydroxy-4-(1,1-dimethylheptyl)phenyl)-4-(3-hydroxypropyl)cyclohexanol promotes the reaction [Sodium results in increased sodium ion import across plasma membrane], in Kidney Tubules, Cells (PMID 33087396)
- Ouabain affects the reaction [3-(2-hydroxy-4-(1,1-dimethylheptyl)phenyl)-4-(3-hydroxypropyl)cyclohexanol promotes the reaction [Sodium results in increased sodium ion import across plasma membrane]], in Kidney Tubules, Cells (PMID 33087396)
- 3-(2-hydroxy-4-(1,1-dimethylheptyl)phenyl)-4-(3-hydroxypropyl)cyclohexanol affects tear secretion, in Lacrimal Apparatus, Cholinergic Neurons, Axons (PMID 32852544)
- CNR1 protein affects the reaction [3-(2-hydroxy-4-(1,1-dimethylheptyl)phenyl)-4-(3-hydroxypropyl)cyclohexanol affects tear secretion], in Lacrimal Apparatus, Cholinergic Neurons, Axons (PMID 32852544)
- 3-(2-hydroxy-4-(1,1-dimethylheptyl)phenyl)-4-(3-hydroxypropyl)cyclohexanol results in decreased temperature homeostasis, in Rectum (PMID 26052038, 29624642)
- 6-methyl-3-(2-nitro-1-(thiophen-2-yl)propyl)-2-phenyl-1H-indole promotes the reaction [3-(2-hydroxy-4-(1,1-dimethylheptyl)phenyl)-4-(3-hydroxypropyl)cyclohexanol results in decreased temperature homeostasis], in Rectum (PMID 26052038)
